1-(4-methoxyphenyl)piperazine
Homo sapiens, Comparative Toxicogenomics Database, MeSH C490166

Interactions in context:
- 1-(4-methoxyphenyl)piperazine inhibits the reaction [gamma-Aminobutyric Acid results in increased activity of [GABRA1 protein binds to GABRB2 protein binds to GABRG2 protein]] (PMID 26344803)

Effects on cell and tissue processes:
- 1-(4-methoxyphenyl)piperazine affects cellular calcium ion homeostasis, in Cell Line, Tumor (PMID 25900438)
- [1-(4-methoxyphenyl)piperazine affects glutathione metabolic process] which results in decreased abundance of Glutathione, in Cell Line, Tumor (PMID 25900438)
- 1-(4-methoxyphenyl)piperazine results in increased positive regulation of apoptotic process, in Cell Line, Tumor (PMID 25900438)
- 1-(4-methoxyphenyl)piperazine affects regulation of mitochondrial membrane potential, in Cell Line, Tumor (PMID 25900438)
